Organism: Bacillus subtilis 168
Source: SubtiWiki

Genes in order:
1. yojN (BSU_19390): unknown
2. yojO (BSU_19380): unknown

Operon: yojN to yojO operon
